Reaction: H2O + 1,2-Bis-(4,4-Difluoro-5,7-dimethyl-4-bora-3a,4a-diaza-s-indacene-3-undecanoyl)-sn-glycero-3-phosphocholine <-> 4,4-Difluoro-5,7-dimethyl-4-bora-3a,4a-diaza-s-indacene-3-undecanoic acid + 4,4-Difluoro-5,7-dimethyl-4-bora-3a,4a-diaza-s-indacene-3-undecanoyl-sn-glycero-3-phosphocholine (SABIO-RK)

Saccharomyces cerevisiae: phospholipase A2 (EC 3.1.1.4), LPX1 (Q12405). Source: Lpx1p is a peroxisomal lipase required for normal peroxisome morphology (PMID 18199283).
  - H2O + 1,2-Bis-(4,4-Difluoro-5,7-dimethyl-4-bora-3a,4a-diaza-s-indacene-3-undecanoyl)-sn-glycero-3-phosphocholine => 4,4-Difluoro-5,7-dimethyl-4-bora-3a,4a-diaza-s-indacene-3-undecanoic acid + 4,4-Difluoro-5,7-dimethyl-4-bora-3a,4a-diaza-s-indacene-3-undecanoyl-sn-glycero-3-phosphocholine
Sus scrofa: phospholipase A2 (EC 3.1.1.4), PLA2G1B (P00592). Source: Lpx1p is a peroxisomal lipase required for normal peroxisome morphology (PMID 18199283).
  - 1,2-Bis-(4,4-Difluoro-5,7-dimethyl-4-bora-3a,4a-diaza-s-indacene-3-undecanoyl)-sn-glycero-3-phosphocholine + H2O => 4,4-Difluoro-5,7-dimethyl-4-bora-3a,4a-diaza-s-indacene-3-undecanoyl-sn-glycero-3-phosphocholine + 4,4-Difluoro-5,7-dimethyl-4-bora-3a,4a-diaza-s-indacene-3-undecanoic acid